Paper: PMC5617803
Pathway figure: Synthesis of native 26 and epimerized 27 methyl protected hexaketides starting from 28
